# N-acylglucosamine 2-epimerase
KEGG ortholog K01787
Symbol: RENBP
EC: 5.1.3.8

Reactions catalysed
N-Acetyl-D-glucosamine <=> N-Acetyl-D-mannosamine (R01207)

Pathways
Amino sugar and nucleotide sugar metabolism (map00520)
Metabolic pathways (map01100)

Functional classification
Enzymes > 5. Isomerases > 5.1  Racemases and epimerases > 5.1.3  Acting on carbohydrates and derivatives > 5.1.3.8  N-acylglucosamine 2-epimerase

Genes in model organisms
Homo sapiens (human): RENBP
Mus musculus (house mouse): Renbp
Rattus norvegicus (rat): Renbp
Danio rerio (zebrafish): renbp
Synechocystis sp. PCC 6803: slr1975

Cross-references
GO: 0050121

References
Takahashi S et al. Human renin-binding protein is the enzyme N-acetyl-D-glucosamine 2-epimerase. J Biochem 125:348-53 (1999) PMID:9990133
